# S15 regulon

Organism: Shewanella sp ANA-3
Source: RegPrecise 3
Regulator type: RNA regulatory element
Size: 1 genes in 1 operons
Method: comparative genomics reconstruction; positions are relative to the first gene's start codon

Regulated operons:
- rpsO. Element: CCTCTGGCTGAGTTA... at -56 (score 95.8). Genes: rpsO (Shewana3_1033): SSU ribosomal protein S15p (S13e).

Biological process: Ribosome biogenesis
Regulator family: RF00114
Regulog: S15 - Shewanellaceae
